Reaction class: N1a-N1x:*-C1y:C5a-C5x; N1b-N1y:*-C5x:C1a+C5a-C1a+C5x
KEGG reaction class RC02108 (atom-type changes at the reaction centre, the different atoms and the matched atoms)

[Substrate-product pairs]
- 3,6,8-Trimethylallantoin / N-Methylurea

[Reactions]
- 3,6,8-Trimethylallantoin + 2 H2O <=> N,N'-Dimethylurea + N-Methylurea + Glyoxylate (R07982)

[Pathways]
- Caffeine metabolism (rn00232)
- Microbial metabolism in diverse environments (rn01120)
